2 reactions in ModelSEED biochemistry, ordered through shared intermediates.

1. GDP-mannose + 3-Phosphoglycerate <=> GDP + H+ + 2-(alpha-D-Mannosyl)-3-phosphoglycerate
  GDP-mannose:3-phosphoglycerate 3-a-D-mannosyltransferase, rxn04021; EC 2.4.1.217
2. H2O + 2-(alpha-D-Mannosyl)-3-phosphoglycerate => Phosphate + alpha-Mannosylglycerate
  alpha-D-mannosyl-3-phosphoglycerate phosphohydrolase, rxn04037; EC 3.1.3.70; dG'0 -2.9 +/- 0.3 kcal/mol (eQuilibrator)

The MetaCyc pathway above is mannosylglycerate biosynthesis I.
Classes: Mannosylglycerate Biosynthesis; Organic Solute Biosynthesis; Metabolic Regulator Biosynthesis